Reaction: D-glucose (MNXM1364061) [side 1] + Na(+) (MNXM27) [side 1] = D-glucose (MNXM1364061) [side 2] + Na(+) (MNXM27) [side 2]
Mass and charge balanced. Transport between compartments.
Compounds:
- D-glucose (MNXM1364061; chebi:4167), C6H12O6, charge 0, SMILES OC[C@H]1OC(O)[C@H](O)[C@@H](O)[C@@H]1O
- Na(+) (MNXM27; chebi:29101), Na, charge 1, SMILES [Na+]

The same reaction in each source database:
- BiGG: D-Glucose [cytosol] + Sodium [cytosol] = D-Glucose [extracellular] + Sodium [extracellular]
- Rhea: D-glucose(out) + Na(+)(out) = D-glucose(in) + Na(+)(in)
- VMH: Sodium [extracellular] + D-glucose [extracellular] => Sodium [cytosol] + D-glucose [cytosol]

Names: Glucose transport via sodium symport

Source identifiers: BiGG GLCt4, Rhea 70571, VMH GLCt4
MetaNetX MNXR195439
